carbohydrate-specific outer membrane porin
KEGG ortholog K10124
Symbol: bglH

Functional classification
  KEGG Orthology (KO) > Brite Hierarchies > Protein families: signaling and cellular processes > Transporters
  Transporters > Other transporters > Pores ion channels

Genes in model organisms
  Escherichia coli K-12 MG1655: bglH

Cross-references
  COG: COG4580
  TC: 1.B.3.1.3

References
  Andersen C et al. The gene bglH present in the bgl operon of Escherichia coli, responsible for uptake and fermentation of beta-glucosides encodes for a carbohydrate-specific outer membrane porin. Mol Microbiol 31:499-510 (1999) doi:10.1046/j.1365-2958.1999.01191.x
